Chromosome instability and aneuploidy as context-dependent activators or inhibitors of antitumor immunity
Chromosome instability and aneuploidy as context-dependent activators or inhibitors of antitumor immunity. Xiaohong Kuang, et al. Front Immunol. 2022;13:895961. PMC9393846, F1

Antitumor immune responses can be activated by chromosome instability (CIN) and aneuploidy in many ways. In cells with CIN, lagging chromosomes form micronuclei, which are prone to rupture, and DNA is then exposed to the cytosol to activate the cGAS-STING pathway, further inducing an antitumor type I interferon response. Gene dosage changes resulting from CIN/aneuploidy lead to protein imbalances, followed by endoplasmic reticulum (ER) stress. ER stress increases the expression of activating natural killer (NK) cell ligands and redistributes endogenous calreticulin (CRT) to the surface of the plasma membrane, which are recognized by and activate NK cells and antigen-presenting cells (APCs), respectively, to eliminate transformed cells by innate and adaptive immune responses. ER stress also promotes cells with CIN/aneuploidy to acquire a senescence phenotype and to secrete a broad range of mediators to create an antitumor immunoenvironment. In addition, DNA damage resulting from a replication/repair machinery shortage, exposure to the cytosol, and oxidation, along with complicated DNA rearrangement, can increase the immunogenicity of CIN/aneuploid cells by creating many potential neoantigens.

Possible Homo sapiens genes, matched automatically to the figure's text: CGAS, APC, LRP1, MICA, MICB, DNMT1
Possible Mus musculus genes, matched automatically to the figure's text: Cgas, Apc, Lrp1, Dnmt1
